Type: synthetic organic

Targets:
1. coagulation factor II, thrombin [F2] (inhibitor, inhibition, selective; pKi 10.4; human)
2. plasminogen activator, tissue type [PLAT] (inhibitor, inhibition; pKi 8.2; human)

Ligand: Dup-714